Reaction: L-glutamine (MNXM37) [side 1] + L-serine (MNXM737787) [side 2] = L-glutamine (MNXM37) [side 2] + L-serine (MNXM737787) [side 1]
Mass and charge balanced. Transport between compartments.
Compounds:
- L-glutamine (MNXM37; chebi:58359), C5H10N2O3, charge 0, SMILES NC(=O)CC[C@H]([NH3+])C(=O)[O-]
- L-serine (MNXM737787; chebi:33384), C3H7NO3, charge 0, SMILES [NH3+][C@@H](CO)C(=O)[O-]

The same reaction in each source database:
- BiGG: L-Serine [cytosol] + L-Glutamine [extracellular] = L-Glutamine [cytosol] + L-Serine [extracellular]
- VMH: L-glutamine [cytosol] + L-serine [extracellular] => L-glutamine [extracellular] + L-serine [cytosol]

Names: L-Serine/Glutamine reversible exchange

Source identifiers: BiGG SERGLNexR, VMH SERGLNexR
MetaNetX MNXR104341
